Pathway: 1,4-dihydroxy-2-naphthoate biosynthesis
Organism: Shewanella frigidimarina (strain NCIMB 400)

Class: Quinol/quinone metabolism

Sub-pathway: 1,4-dihydroxy-2-naphthoate from chorismate
Step 2 of 7: 2-succinyl-5-enolpyruvyl-6-hydroxy-3-cyclohexene-1-carboxylate synthase, gene menD (Sfri_0282), UniProt Q089C0, EC 2.2.1.9
  isochorismate + 2-oxoglutarate + H(+) = 5-enolpyruvoyl-6-hydroxy-2-succinyl-cyclohex-3-ene-1-carboxylate + CO2 [RHEA:25593]
  Cofactors: Mg(2+), Mn(2+), thiamine diphosphate
  Function: Catalyzes the thiamine diphosphate-dependent decarboxylation of 2-oxoglutarate and the subsequent addition of the resulting succinic semialdehyde-thiamine pyrophosphate anion to isochorismate to yield 2-succinyl-5-enolpyruvyl-6-hydroxy-3-cyclohexene-1-carboxylate (SEPHCHC).
  Evidence for the pathway: by sequence model
